Organism: Pseudomonas aeruginosa (strain ATCC 15692 / DSM 22644 / CIP 104116 / JCM 14847 / LMG 12228 / 1C / PRS 101 / PAO1)

Sub-pathway: CoA from (R)-pantothenate
Step 1 of 5: Type III pantothenate kinase, gene coaX (PA4279), UniProt Q9HWC1, EC 2.7.1.33
  (R)-pantothenate + ATP = (R)-4'-phosphopantothenate + ADP + H(+) [RHEA:16373] PMID:16905099
  Cofactors: K(+), NH4(+)
  Location: Cytoplasm
  Function: Catalyzes the phosphorylation of pantothenate (Pan), the first step in CoA biosynthesis. Can utilize a wide range of phosphoryl donors other than ATP, and does not discriminate between purine- and pyrimidine-based nucleotides or deoxynucleotides. Is responsible for the resistance of P.aeruginosa to the pantothenamide antibiotics, since it cannot bind and phosphorylate these pantothenate analogs.
Step 4 of 5: Phosphopantetheine adenylyltransferase, gene coaD (PA0363), UniProt Q9I6D1, EC 2.7.7.3
  (R)-4'-phosphopantetheine + ATP + H(+) = 3'-dephospho-CoA + diphosphate [RHEA:19801]
  Cofactors: Mg(2+)
  Location: Cytoplasm
  Evidence for the pathway: by sequence model
Step 5 of 5: Dephospho-CoA kinase, gene coaE (PA4529), UniProt Q9HVP8, EC 2.7.1.24
  3'-dephospho-CoA + ATP = ADP + CoA + H(+) [RHEA:18245]
  Location: Cytoplasm
  Evidence for the pathway: by sequence model

Pathway: coenzyme A biosynthesis (cofactor biosynthesis) in Pseudomonas aeruginosa (strain ATCC 15692 / DSM 22644 / CIP 104116 / JCM 14847 / LMG 12228 / 1C / PRS 101 / PAO1).
